Organism: Homo sapiens
Source: PhosphoSitePlus regulatory sites

Modified sites with a known effect (1):
- S178 phosphorylation: KLGSTAKsFECTTFG | function: activity, induced; protein stabilization; molecular association, regulation; methylation | process: transcription, induced; signaling pathway regulation | protein binding: TOLLIP (disrupted) | note: induces TBK1 methylation, IRF3 dimerization and activation and interferon signaling pathway | PMID 37926288

Protein: ZNF268 (zinc finger protein 268)
Protein type: C2H2-type zinc finger protein; DNA-binding
UniProt: Q14587
